EC 1.14.13.64: 4-hydroxybenzoate 1-hydroxylase

Reaction catalysed:
- 4-hydroxybenzoate + NADPH + O2 + 2 H(+) = hydroquinone + CO2 + NADP(+) + H2O
- 4-hydroxybenzoate + NADH + O2 + 2 H(+) = hydroquinone + CO2 + NAD(+) + H2O
Other names: 4-hydroxybenzoate 1-monooxygenase
Comments:
- The enzyme from Candida parapsilosis is specific for 4-hydroxybenzoate derivatives and prefers NADH to NADPH as electron donor.
Class: Oxidoreductases (EC 1.-.-.-) > Acting on paired donors, with incorporation or reduction of molecular oxygen. The oxygen incorporated need not be derived from O2 (EC 1.14.-.-) > With NADH or NADPH as one donor, and incorporation of one atom of oxygen (EC 1.14.13.-)
Rhea reactions: 4-hydroxybenzoate + NADPH + O2 + 2 H(+) = hydroquinone + CO2 + NADP(+) + H2O (RHEA:16385); 4-hydroxybenzoate + NADH + O2 + 2 H(+) = hydroquinone + CO2 + NAD(+) + H2O (RHEA:16389)
